BioModels BIOMD0000000821: Yazdjer2019 - reinforcement learning-based control of tumor growth under anti-angiogenic therapy

Publication: PMID 31046990
Annotated as: GO:0001525, EFO:0000311, NCIT:C25409, NCIT:C19361

This model is based on: Reinforcement learning-based control of tumor growth under anti-angiogenic therapy Authors: Parisa Yazdjerdi, Nader Meskin, Mohammad Al-Naemi, Ala-Eddin Al Moustafa, Levente Kovacs
Abstract: Background and objectives: In recent decades, cancer has become one of the most fatal and destructive diseases which is threatening humans life. Accordingly, different types of cancer treatment are studied with the main aim to have the best treatment with minimum side effects. Anti-angiogenic is a molecular targeted therapy which can be coupled with chemotherapy and radiotherapy. Although this method does not eliminate the whole tumor, but it can keep the tumor size in a given state by preventing the formation of new blood vessels. In this paper, a novel model-free method based on reinforcement learning (RL) framework is used to design a closed-loop control of anti-angiogenic drug dosing administration.
Methods: A Q-learning algorithm is developed for the drug dosing closed-loop control. This controller is designed using two different values of the maximum drug dosage to reduce the tumor volume up to a desired value. The mathematical model of tumor growth under anti-angiogenic inhibitor is used to simulate a real patient.
Results: The effectiveness of the proposed method is shown through in silico simulation and its robustness to patient parameters variation is demonstrated. It is demonstrated that the tumor reaches its minimal volume in 84 days with maximum drug inlet of 30 mg/kg/day. Also, it is shown that the designed controller is robust with respect to ± 20% of tumor growth parameters changes.
Conclusion: The proposed closed-loop reinforcement learning-based controller for cancer treatment using anti-angiogenic inhibitor provides an effective and novel result such that with a clinically valid and safe dosage of drug, the volume reduces up to 1mm3 in a reasonable short period compared to the literature.

Compartments: compartment (size 1) NCIT:C13413

Species
- tumor volume x_1: symbol tumor_volume_x_1; initial 1; NCIT:C94515
- endothelial volume x_2: symbol endothelial_volume_x_2; initial 1; NCIT:C12481
- concentration of administrated inhibitor x_3: symbol concentration_of_administrated_inhibitor_x_3; initial 0; NCIT:C41185; NCIT:C154898

Reactions
1. tumor growth: tumor volume x_1 => (nothing)
   modifier: endothelial volume x_2
   rate = compartment * Function_for_tumor_growth(lambda_1, tumor_volume_x_1, endothelial_volume_x_2, a)
   GO:0040007
2. endothelial loss: endothelial volume x_2 => (nothing)
   rate = compartment * Function_for_endothelial_loss(lambda_2, endothelial_volume_x_2, a)
3. stimulatory effect: (nothing) => endothelial volume x_2
   modifier: tumor volume x_1 (raises the rate)
   rate = compartment * Function_for_stimulatory_effect(b, tumor_volume_x_1, a)
4. inhibition effect: endothelial volume x_2 => (nothing)
   modifier: tumor volume x_1 (raises the rate)
   rate = compartment * Function_for_inhibition_effect(d, endothelial_volume_x_2, tumor_volume_x_1, a)
5. drug kill: endothelial volume x_2 => (nothing)
   modifier: concentration of administrated inhibitor x_3 (raises the rate)
   rate = compartment * Function_for_drug_kill(e, endothelial_volume_x_2, concentration_of_administrated_inhibitor_x_3, a)
6. inhibitor clearance: concentration of administrated inhibitor x_3 => (nothing)
   rate = compartment * Function_for_inhibitor_clearance(lambda_3, concentration_of_administrated_inhibitor_x_3, a)
7. administrated inhibitor: (nothing) => concentration of administrated inhibitor x_3
   rate = compartment * Function_for_administrated_inhibitor_rate(u)
   GO:0035737

Functions
- Function_for_tumor_growth(lambda_1, x_1, x_2, a) = lambda_1 * x_1 * ln(x_1 / x_2) * a
- Function_for_drug_kill(e, x_2, x_3, a) = e * x_2 * x_3 * a
- Function_for_inhibition_effect(d, x_2, x_1, a) = d * x_2 * x_1^(2 / 3) * a
- Function_for_endothelial_loss(lambda_2, x_2, a) = lambda_2 * x_2 * a
- Function_for_stimulatory_effect(b, x_1, a) = b * x_1 * a
- Function_for_inhibitor_clearance(lambda_3, x_3, a) = lambda_3 * x_3 * a
- Function_for_administrated_inhibitor_rate(u) = u

Parameters
lambda_1 = 0.192 1/d; lambda_2 = 0 1/d; lambda_3 = 1.3 1/d; b = 5.85 1/d; d = 0.00873 1/(mm^2*day); e = 0.66 kg/mg*d; u = 0 mg/kg/d; a = 1